Esp6 (MGI:MGI:3643294)
Organism: Mus musculus
Type: Gene Ontology causal activity model

Annotated activities:
- Esp6 has no recorded biological process [GO_REF:0000015]
- Esp6 has pheromone activity [PMID 17935991]
- Esp6 has pheromone activity; occurs in vomeronasal sensory neuron [PMID 17935991]
Other statements:
- Esp6 (located in extracellular region (adjacent to vomeronasal sensory neuron)) [PMID 17935991]